3 reactions in ModelSEED biochemistry, ordered through shared intermediates.

1. rxn06997 | oxidized polyvinyl alcohol hydrolase | H2O => Acetate | EC 3.5.1.41, 3.5.1.89; dG'0 -25.0 +/- 1.6 kcal/mol (dGPredictor)
2. rxn21628 | polyvinyl alcohol:ferricytochrome-c oxidoreductase | Cytochromes-C-Oxidized + POLYVINYL-ALCOHOL <=> 4 H+ + Cytochromes-C-Reduced + Oxidized-Polyvinyl-Alcohol | EC 1.1.2.6
3. rxn43655 | unnamed reaction | 2 Cytochromes-C-Oxidized + POLYVINYL-ALCOHOL <=> 4 H+ + 2 Cytochromes-C-Reduced + Oxidized-Polyvinyl-Alcohol | EC 1.1.2.6

Name of this MetaCyc pathway: polyvinyl alcohol degradation
Classes: Alcohol Degradation; Degradation/Utilization/Assimilation